A compound

## Reactions
- Dimethylallyl diphosphate + 3 Isopentenyl diphosphate <=> 3 Diphosphate + this compound (R11940, EC 2.5.1.142)
- 2-cis,6-cis-Farnesyl diphosphate + Isopentenyl diphosphate <=> Diphosphate + this compound (R12639, EC 2.5.1.142)

This compound is Nerylneryl diphosphate.
KEGG compound C21784
Also called: all-cis-Tetraprenyl diphosphate
